GxTX-1E, Plesiophrictus guangxiensis
organism not stated, Comparative Toxicogenomics Database, MeSH C550903

GxTX-1E, Plesiophrictus guangxiensis results in decreased activity of protein:
- KCNB1 (PMID 32717242)
